LY 171883
Homo sapiens, Comparative Toxicogenomics Database, MeSH C044660

Interactions in context:
- LY 171883 binds to and results in increased activity of CYSLTR1 protein (PMID 14718577)
- LY 171883 inhibits the reaction [Leukotriene D4 binds to and results in increased activity of CYSLTR1 protein] (PMID 14718577)
- LY 171883 binds to and results in increased activity of PPARA protein (PMID 15491415)
